# Amyloid-beta protein 40/42 oligomeric complex
Organism: Mus musculus
Complex Portal accession: CPX-1121
Also called: fibrillar amyloid-beta oligomer; Annular protofibril complex; Amyloid-beta fibrils; beta-amyloid protein 40/42 heterooligomer; beta-amyloid protein 40/42 complex; beta-amyloid-40/42 complex; beta amyloid protein 40/42 complex; amyloid-beta-40/42 complex; amyloid beta protein 40/42 complex; amyloid-beta protein 40/42 heterooligomer; amyloid-beta-40/42 heterooligomer; amyloid beta protein 40/42 heterooligomer; beta-amyloid-40/42 heterooligomer; beta amyloid protein 40/42 heterooligomer; Abeta protein 40/42 complex; Type 1 amyloid-beta oligomer; ADDL complex; pre-fibrillar amyloid-beta oligomer; prefibrillar amyloid-beta oligomer; Type 2 amyloid-beta oligomer
Assembly: Heterooligomer

Protein complex involved in modulation of signaling and synaptic function in the brain, predominantly in the cerebral cortex and hippocampus. May have a role in depressing synaptic activity thus preventing excitotoxicity. Influences synaptic plasticity through various receptors, including NMDAR, mGluR and alpha7 nicotinic acetylcholine receptors (CPX-234). Mediates dendritic spine loss leading to decreased synapse density, inhibition of long-term potentiation (LTP), enhancement of long-term depression (LTD), excessive calcium influx, mitochondrial impairment, endoplasmic reticulum stress and activation of apoptotic processes. May bind plasma membrane lipids affecting their stability and leading to cytotoxicity. May affect metal ion homeostasis by chelating synaptic copper, zinc or iron ions. Oligomers of protein 42 only may have positive neurogenetic effects by activating synaptic protein kinases. Mostly found in the extracellular space with a small proportion occurring as membrane-bound species. Dimers (CPX-1105) and oligomers of soluble amyloid-beta peptides are the main pathogenic species linked to Alzheimer's disease. Cellular prion protein (PrPC/Prnp, P04925) binds amyloid-beta oligomers mediating their synaptic dysfunction. Insoluble fibrils and plaques form during the latter stages of the disease. Chaperones, such as alphaB-crystallins or clusterin (Q06890), bind to misfolded oligomeric species and form long-lived complexes, thereby preventing both their further growth into fibrils and their dissociation into synaptotoxic dimers. Amyloid-beta peptide may act as transcription factor for its own precursor protein APP and its cleavage enzyme BACE1 (P56818) initiating a positive feedback mechanism that ultimately leads to amyloidogenesis and Alzheimer's disease.

Properties: Many forms of amyloid-beta oligomers exist in a dynamic equilibrium: from low-n amyloid-beta oligomer complexes such as dimers and trimers to high-n amyloid-beta oligomer complexes, such as pre-fibrilar and fibrilar oligomers to inactive fibrils. Pre-fibrilar oligomers form random coils and beta-turns and fibrils and oligomeric fibrils form anti-parallel beta-sheets. The oligomers are inherently thermodynamically more stable than the dimers.

Gene Ontology: metal ion binding (GO:0046872); amyloid-beta complex (GO:0106003); extracellular space (GO:0005615); plasma membrane (GO:0005886); negative regulation of dendritic spine maintenance (GO:1902951); negative regulation of long-term synaptic potentiation (GO:1900272); positive regulation of long term synaptic depression (GO:1900454); regulation of MAPK cascade (GO:0043408); positive regulation of neuron differentiation (GO:0045666)

Components:
App processed chain (Amyloid-beta precursor protein, UniProt P12023-PRO_0000000118)
App processed chain (Amyloid-beta precursor protein, UniProt P12023-PRO_0000000119)

Disease: Alzheimers disease [EFO:0000249]: a progressive, neurodegenerative disease characterized by loss of function and death of nerve cells in several areas of the brain leading to loss of cognitive function such as memory and language, starting in late middle age or in old age. Marked histologically by the degeneration of brain neurons especially in the cerebral cortex and by the presence of neurofibrillary tangles and plaques containing beta-amyloid.
Evidence: biological system reconstruction evidence based on homology evidence used in manual assertion (ECO:0005610)
References: PMID 15190117, PMID 23106396, PMID 26719327, PMID 26898943, PMID 18568035, PMID 28197076, PMID 21593310, PMID 22820466, PMID 19242475, PMID 18216187